endotoxin, Escherichia coli
Homo sapiens, Comparative Toxicogenomics Database, MeSH C044101

Endotoxin, Escherichia coli results in increased expression of protein:
- CD86, CXCL8, TNF (PMID 28412309)

Endotoxin, Escherichia coli results in increased secretion of protein:
- IL12B (PMID 19422381)

Endotoxin, Escherichia coli results in decreased expression of mRNA:
- PARP1 (PMID 30502458)

Endotoxin, Escherichia coli results in increased expression of mRNA:
- SOD2 (PMID 30502458)

Interactions in context:
- DDT inhibits the reaction [endotoxin, Escherichia coli results in increased expression of CD86 protein] (PMID 28412309)
- Dichlorodiphenyl Dichloroethylene inhibits the reaction [endotoxin, Escherichia coli results in increased expression of CD86 protein] (PMID 28412309)
- Nandrolone promotes the reaction [endotoxin, Escherichia coli results in increased expression of CD86 protein] (PMID 28412309)
- DDT inhibits the reaction [endotoxin, Escherichia coli results in increased expression of CXCL8 protein] (PMID 28412309)
- Dichlorodiphenyl Dichloroethylene inhibits the reaction [endotoxin, Escherichia coli results in increased expression of CXCL8 protein] (PMID 28412309)
- Nandrolone promotes the reaction [endotoxin, Escherichia coli results in increased expression of CXCL8 protein] (PMID 28412309)
- endotoxin, Escherichia coli inhibits the reaction [bisphenol A results in decreased expression of FCGR3A protein] (PMID 32080224)
- endotoxin, Escherichia coli inhibits the reaction [bisphenol A results in decreased expression of FUT4 protein] (PMID 32080224)
- methylprednisolone aceponate inhibits the reaction [endotoxin, Escherichia coli results in increased secretion of IL12B protein] (PMID 19422381)
- Mifepristone inhibits the reaction [R-1,1,1-trifluoro-4-(5-fluoro-2,3-dihydrobenzofuran-7-yl)-4-methyl-2-(((2-methyl-5-quinolyl)amino)methyl)pentan-2-ol inhibits the reaction [endotoxin, Escherichia coli results in increased secretion of IL12B protein]] (PMID 19422381)
- Mometasone Furoate inhibits the reaction [endotoxin, Escherichia coli results in increased secretion of IL12B protein] (PMID 19422381)
- R-1,1,1-trifluoro-4-(5-fluoro-2,3-dihydrobenzofuran-7-yl)-4-methyl-2-(((2-methyl-5-quinolyl)amino)methyl)pentan-2-ol inhibits the reaction [endotoxin, Escherichia coli results in increased secretion of IL12B protein] (PMID 19422381)
- endotoxin, Escherichia coli inhibits the reaction [bisphenol A results in decreased expression of ITGAX protein] (PMID 32080224)
- [bisphenol A co-treated with endotoxin, Escherichia coli] results in increased expression of SELL protein (PMID 32080224)
- endotoxin, Escherichia coli inhibits the reaction [bisphenol A results in increased expression of SELL protein] (PMID 32080224)
- endotoxin, Escherichia coli promotes the reaction [bisphenol A results in increased expression of TLR4 protein] (PMID 32080224)
- DDT inhibits the reaction [endotoxin, Escherichia coli results in increased expression of TNF protein] (PMID 28412309)
- Dichlorodiphenyl Dichloroethylene inhibits the reaction [endotoxin, Escherichia coli results in increased expression of TNF protein] (PMID 28412309)
- Nandrolone promotes the reaction [endotoxin, Escherichia coli results in increased expression of TNF protein] (PMID 28412309)

Effects on cell and tissue processes:
- [Tetradecanoylphorbol Acetate results in increased positive regulation of macrophage differentiation] which results in increased susceptibility to endotoxin, Escherichia coli, in THP-1 Cells (PMID 30502458)
- [[Tetradecanoylphorbol Acetate results in increased positive regulation of macrophage differentiation] which results in increased susceptibility to endotoxin, Escherichia coli] which results in decreased expression of PARP1 mRNA, in THP-1 Cells (PMID 30502458)
- [[Tetradecanoylphorbol Acetate results in increased positive regulation of macrophage differentiation] which results in increased susceptibility to endotoxin, Escherichia coli] which results in decreased expression of PARP1 protein, in THP-1 Cells (PMID 30502458)
- [[Tetradecanoylphorbol Acetate results in increased positive regulation of macrophage differentiation] which results in increased susceptibility to endotoxin, Escherichia coli] which results in increased expression of SOD2 mRNA, in THP-1 Cells (PMID 30502458)
- [[Tetradecanoylphorbol Acetate results in increased positive regulation of macrophage differentiation] which results in increased susceptibility to endotoxin, Escherichia coli] which results in increased expression of SOD2 protein, in THP-1 Cells (PMID 30502458)
- endotoxin, Escherichia coli inhibits the reaction [Hydrogen Peroxide results in increased positive regulation of necrotic cell death], in THP-1 Cells (PMID 30502458)
- PARP1 protein inhibits the reaction [endotoxin, Escherichia coli inhibits the reaction [Hydrogen Peroxide results in increased positive regulation of necrotic cell death]], in THP-1 Cells (PMID 30502458)
